Pathway: biotin biosynthesis
Organism: Klebsiella variicola (strain 342) (Klebsiella pneumoniae)

Class: Cofactor biosynthesis

Member: 8-amino-7-oxononanoate synthase, gene bioF (KPK_3772), UniProt B5XZ74, EC 2.3.1.47
  6-carboxyhexanoyl-[ACP] + L-alanine + H(+) = (8S)-8-amino-7-oxononanoate + holo-[ACP] + CO2 [RHEA:42288]
  Cofactors: pyridoxal 5'-phosphate
  Function: Catalyzes the decarboxylative condensation of pimeloyl-[acyl-carrier protein] and L-alanine to produce 8-amino-7-oxononanoate (AON), [acyl-carrier protein], and carbon dioxide.
  Evidence for the pathway: by sequence model
Member: Pimeloyl-[acyl-carrier protein] methyl ester esterase, gene bioH (KPK_0333), UniProt B5XTS4, EC 3.1.1.85
  6-carboxyhexanoyl-[ACP] methyl ester + H2O = 6-carboxyhexanoyl-[ACP] + methanol + H(+) [RHEA:42700]
  Location: Cytoplasm
  Function: The physiological role of BioH is to remove the methyl group introduced by BioC when the pimeloyl moiety is complete. It allows to synthesize pimeloyl-ACP via the fatty acid synthetic pathway through the hydrolysis of the ester bonds of pimeloyl-ACP esters.
  Evidence for the pathway: by sequence model

Sub-pathway: biotin from 7,8-diaminononanoate
Step 2 of 2: Biotin synthase, gene bioB (KPK_3773), UniProt B5XZ75, EC 2.8.1.6
  (4R,5S)-dethiobiotin + (sulfur carrier)-SH + 2 reduced [2Fe-2S]-[ferredoxin] + 2 S-adenosyl-L-methionine = (sulfur carrier)-H + biotin + 2 5'-deoxyadenosine + 2 L-methionine + 2 oxidized [2Fe-2S]-[ferredoxin] [RHEA:22060]
  Cofactors: [4Fe-4S] cluster, [2Fe-2S] cluster
  Evidence for the pathway: by sequence model
